MNXR130663: hexokinase

Reaction: D-glucose (MNXM1364061) + dTTP (MNXM394) = D-glucose 6-phosphate (MNXM1364111) + 5-methyl-UDP (MNXM83408)
Not balanced or not checked.
Compounds:
- D-glucose (MNXM1364061; chebi:4167), C6H12O6, charge 0, SMILES OC[C@H]1OC(O)[C@H](O)[C@@H](O)[C@@H]1O
- dTTP (MNXM394; chebi:37568), C10H13N2O14P3, charge -4, SMILES CC1=CN([C@H]2C[C@H](O)[C@@H](COP(=O)([O-])OP(=O)([O-])OP(=O)([O-])[O-])O2)C(=O)NC1=O
- D-glucose 6-phosphate (MNXM1364111; chebi:61548), C6H11O9P, charge -2, SMILES O=P([O-])([O-])OC[C@H]1OC(O)[C@H](O)[C@@H](O)[C@@H]1O
- 5-methyl-UDP (MNXM83408; chebi:61417), C10H13N2O12P2, charge -3, SMILES CC1=CN([C@@H]2O[C@H](COP(=O)([O-])OP(=O)([O-])[O-])[C@@H](O)[C@H]2O)C(=O)NC1=O
EC numbers: 2.7.1.1 (hexokinase)

The same reaction in each source database:
- SABIO-RK 11632: D-Glucose + dTTP = D-Glucose 6-phosphate + TDP
